MNXR166890: reaction in the MetaNetX namespace

Reaction: (4R)-hydroxysphinganine (MNXM1104918) + a fatty acid (MNXM1371144) = an N-acyl-(4R)-4-hydroxysphinganine (MNXM1107874) + H2O (WATER)
Not balanced or not checked.
Compounds:
- (4R)-hydroxysphinganine (MNXM1104918; chebi:64124), C18H40NO3, charge 1, SMILES CCCCCCCCCCCCCC[C@@H](O)[C@@H](O)[C@@H]([NH3+])CO
- a fatty acid (MNXM1371144; chebi:28868), CO2*, charge -1, SMILES [*]C(=O)[O-]
- an N-acyl-(4R)-4-hydroxysphinganine (MNXM1107874; chebi:31998), C19H38NO4*, charge 0, SMILES [*]C(=O)N[C@@H](CO)[C@H](O)[C@H](O)CCCCCCCCCCCCCC
- H2O (WATER; mnx:WATER), H2O, charge 0, SMILES [H]O[H]

The same reaction in each source database:
- Rhea 33555: an N-acyl-(4R)-4-hydroxysphinganine + H2O = (4R)-hydroxysphinganine + a fatty acid
